Reaction: trimethylamine + acetyl phosphate + an oxidized thioredoxin + H2O = H(+) + glycine betaine + a reduced thioredoxin + phosphate
Mass and charge balanced.

The same reaction in each source database:
- MetaCyc: acetyl phosphate + trimethylamine + H2O + an oxidized thioredoxin <= glycine betaine + phosphate + a reduced thioredoxin + H+

Names: betaine reductase
EC numbers: 1.21.4.4 (betaine reductase)
Source identifiers: MetaCyc 1.21.4.4-RXN
MetaNetX MNXR149824
